Protein lipoylation

Organism: Homo sapiens
Source: Reactome R-HSA-9857492; GO: protein lipoylation (GO:0009249)

Part of: Post-translational protein modification

Lipoate is an essential cofactor for five redox reactions: four in oxoacid dehydrogenases (active in energy and amino acid metabolism) and one in the glycine cleavage system (GCS). Lipoate synthesis and transfer to target proteins in mitochondria requires three steps. Octanoyl carried by ACP from mitochondrial fatty acid synthesis is first transferred to GCSH. In the second step, two sulfur atoms of an iron-sulfur cluster are inserted on the side chain, synthesizing the lipoyl group in a highly complicated reaction. Finally, lipoyl is transferred onto the lipoyl domains of the E2 subunits (DLST, DLAT, DBT) of the target enzyme complexes (OGDH, OADH, PDH, BCKDH) (Schonauer et al., 2009; Cao et al., 2018; reviewed in Cronan, 2020). Defects in the enzymes catalyzing the three steps cause severe lactic acidosis and metabolic imbalances due to dehydrogenase deficiency. Mutations in the lipoyl carrier GCSH additionally cause hyperglycinemia, leading to epileptic encephalopathy, since GCSH moonlights in glycine catabolism (Arribas-Carreira et al., 2023).
PMID: 36190515, 19570983, 32508887, 29339506

Steps in order, forming a cycle whose starting point here is arbitrary:

(1) LIAS synthesizes lipoyl-GCSH
Mitochondrial lipoyl synthase (LIAS) mediates the radical-mediated insertion of two sulfur atoms into the C-6 and C-8 positions of the octanoyl moiety bound to glycine cleavage system H protein (GCSH), transforming the octanoyl moiety to a lipoyl moiety. LIAS requires two 4Fe-4S clusters as cofactors, which act as the sulfur donors in the reaction. It also requires ferredoxin FDX1 as a cofactor. Moreover, LIAS is in complex with iron-sulfur cluster scaffold NFU1, which restores the auxiliary cluster of LIAS during turnover (Morikawa et al., 2001; Warui et al., 2022; Dreishpoon et al., 2023; Joshi et al., 2023). Defects in LIAS can cause neonatal-onset epilepsy, defective mitochondrial energy metabolism, and glycine elevation (HGCLAS, MIM:614462; Mayr et al., 2011; reviewed by Cronan, 2020).
Inputs: 2 FDX1 (ox.) + 2 SAM + LIAS:2(4Fe-4S) + octanoyl-K107-GCSH + 4 H+
Outputs: 2 5dAde + Lipo-K107-GCSH + 2 L-methionine + 4 Fe3+ + LIAS:4Fe-4S + 2 FDX1 (red.) + 2 H2S
Compartment: mitochondrial matrix
Catalyst: LIAS:2(4Fe-4S), lipoate synthase activity (EC 2.8.1.8)
Where:
  FDX1 (ox.) = complex of (2Fe-2S)2+, FDX1
  (2Fe-2S)2+ = di-mu-sulfido-diiron(2+)
  SAM = S-adenosyl-L-methionine zwitterion
  LIAS:2(4Fe-4S) = complex of NFU1, 2 4Fe-4S cluster, LIAS
  4Fe-4S cluster = tetra-mu3-sulfido-tetrairon
  octanoyl-K107-GCSH: with N6-octanoyl-L-lysine at 107
  5dAde = 5'-deoxyadenosine
  Lipo-K107-GCSH: with N6-lipoyl-L-lysine at 107
  L-methionine = L-methionine zwitterion
  LIAS:4Fe-4S = complex of NFU1, 4Fe-4S cluster, LIAS
  FDX1 (red.) = complex of FDX1, (2Fe-2S)(1+)
  (2Fe-2S)(1+) = di-mu-sulfido-diiron(1+)
  H2S = hydrosulfide
PMID: 22152680, 37481209, 37453661, 36281303, 11389890, 32508887
Follows, from another pathway: SLC25A26 exchanges cytosolic AdoMet for mitochondrial AdoHcy (in Organic cation transport)
Followed by: step 2, step 3

(2) LIPT1 transfers lipoyl group from lipoyl-GCSH to DLAT
Mitochondrial lipoyltransferase 1 (LIPT1) catalyses the transfer of a lipoyl group from lipoyl-K107-GCSH to two lysine residues of the PDH complex subunit E2 (DLAT) (Fujiwara et al. 1999; Cao et al., 2018). Defects in LIPT1 reduce lipoylation of pyruvate dehydrogenase and alpha-ketoglutarate dehydrogenase, causing a cofactor disorder of mitochondrial energy metabolism (Soreze et al. 2013, Tort et al. 2014; Ni et al., 2019).
Inputs: DLAT + 2 Lipo-K107-GCSH
Outputs: 2 GCSH + Lipo-K259-DLAT
Compartment: mitochondrial matrix
Catalyst: LIPT1, obsolete N-acyltransferase activity (EC 2.3.1)
Where:
  Lipo-K259-DLAT: with N6-lipoyl-L-lysine at 259
PMID: 31042466, 10103005, 24341803, 29987032, 24256811
Followed by: step 4

(3) LIPT1 transfers lipoyl group from lipoyl-GCSH to DBT/DLST
Mitochondrial lipoyltransferase 1 (LIPT1) catalyses the transfer of a lipoyl group from lipoyl-K107-GCSH to lysine residue(s) of lipoate-dependent enzymes (Fujiwara et al. 1999; Cao et al., 2018). Defects in LIPT1 reduce lipoylation of pyruvate dehydrogenase and alpha-ketoglutarate dehydrogenase, causing a cofactor disorder of mitochondrial energy metabolism (Soreze et al. 2013, Tort et al. 2014; Ni et al., 2019).
Inputs: DBT/DLST + Lipo-K107-GCSH
Outputs: GCSH + Lipoylated DBT/DLST
Compartment: mitochondrial matrix
Catalyst: LIPT1, obsolete N-acyltransferase activity (EC 2.3.1)
Where:
  DBT/DLST = any of DBT, DLST
  Lipoylated DBT/DLST = any of Lipo-K110-DLST, Lipo-K105-DBT
  Lipo-K110-DLST: with N6-lipoyl-L-lysine at 110
  Lipo-K105-DBT: with N6-lipoyl-L-lysine at 105
PMID: 31042466, 10103005, 24341803, 29987032, 24256811
Followed by: step 4

(4) LIPT2 transfers octanoyl group to GCSH
Mitochondrial lipoyltransferase 2 (LIPT2) transfers an octanoyl group bound to the acyl-carrier protein NDUFAB1 (ACP) to mitochondrial glycine cleavage system H protein (GCSH) at lysine 107 (Schonauer et al. 2009; Cao et al., 2018). The octanoyl moiety is provided by mitochondrial fatty acid synthesis pathways (Feng et al., 2009; Witkowski et al., 2011). Mutations in LIPT2 can cause severe neonatal encephalopathy by lipoate deficiency of mitochondrial dehydrogenase complexes (NELABA. MIM:617668; Habarou et al., 2017).
Inputs: octanoyl-S112-NDUFAB1 [mitochondrial inner membrane] + GCSH [mitochondrial matrix]
Outputs: NDUFAB1 {O-phosphopantetheine-L-serine at 112} [mitochondrial inner membrane] + octanoyl-K107-GCSH [mitochondrial matrix] + H+ [mitochondrial matrix]
Catalyst: LIPT2 [mitochondrial matrix], lipoyl(octanoyl) transferase activity (EC 2.3.1.181)
Where:
  octanoyl-S112-NDUFAB1: with O-phosphopantetheine-L-serine at 112
PMID: 28757203, 19570983, 21846720, 29987032, 19221180
Followed by: step 1

Members (10): DBT, DLAT, DLST, FDX1, GCSH, LIAS, LIPT1, LIPT2, NDUFAB1, NFU1